O-antigen ligase, WaaL (waaL, PA4999)

Organism: Pseudomonas aeruginosa PAO1
Location: Cytoplasmic Membrane
General function: O antigen biosynthetic process, bacterial-type flagellum assembly, type IV pilus-dependent motility, bacterial-type flagellum-dependent swimming motility, pilus assembly, pilus assembly, bacterial-type flagellum assembly, O antigen biosynthetic process
Specific function: O antigen ligase activity, ligase activity, transferase activity, transferring glycosyl groups

Reactions
lipid A-core + O-Antigens => Lipopolysaccharides + Water

Gene Ontology
Component: plasma membrane; periplasmic side of plasma membrane
Function: O antigen ligase activity; ligase activity; transferase activity, transferring glycosyl groups
Process: O antigen biosynthetic process; bacterial-type flagellum assembly; type IV pilus-dependent motility; bacterial-type flagellum-dependent swimming motility; pilus assembly; pilus assembly; bacterial-type flagellum assembly; O antigen biosynthetic process